Fluazifop-P-butyl: biotransformation pathway (enviPath, EAWAG-SOIL)

Under aerobic conditions (20°C and 40% MHC), the degradation of fluazifop-butyl was studied on 6 soils, by applying 14C- pyridyl or 14C- phenyl – labelled substance on soil samples. In fact, the results from 2 soils were discarded, due to the conditions of conservation of these soils (too long storage period, resulting in a low bioactivity). For all aerobic studies performed with non-sterile soils, whatever the label, the total recovery of radioactivity ranged from 87 to 136% with an overall median recovery of 96%. The maximum measured CO2 amounts were 9.6% of recovered radioactivity (pyridyl- label) and 26.2% (phenyllabel) after 84 days, respectively 18.8 and 32.2 % of RR after 168 days. Under sterile conditions, the mineralization (0.4% RR after 84 days) and the levels of unextracted residues were low (5.8% RR after 84 days). The parent was rapidly degraded. The main route of degradation is hydrolysis, bio-activated. First, the acid derivative, 2-[4-(5-trifluoromethyl-2-pyridyloxy)phenoxy]propionic acid (fluazifop, compound 2), was rapidly formed, with a maximum 83.4 % of RR, after 2 days of incubation. The degradation of fluazifop was dependant on microbial activity of the soil and was slower under sterile conditions. The metabolite 5-trifluoromethyl-pyrid- 2-one (compound 10) was derived from the pyridyl moiety, with a maximum 25.1% RR at 84 days, later decreasing. The metabolite 2-(4-hydroxyphenoxy)-5-trifluoromethyl pyridine (compound 4) which could be detected with both labels, was always minor (3.3% after 21 days), except once under low temperature conditions (12.9% RR after 84 days at 10°C). Besides these compounds, remaining unidentified compounds were extracted and partitioned, but not quantified. The total of these compounds ranged from 7.8 to 35.1% RR after 84 days, and from 12 to 46% RR after 168 days. According to the notifier, no individual unidentified is above 10%, but an additional analysis and report for these unidentified residues is required. Maximum unextracted residues were measured in Gore soil, 55.4% RR (equivalent to 53.4% AR) (phenyl label) after 84 days, later decreasing. Further extraction and fractionation of unextracted residues was conducted in some samples. None of the radioactivity associated with humin, fluvic acid or humic acid exceeded 10% of applied radioactivity. Clarifications should be given about the storage conditions of the samples and the dates of analysis.